2-Thio-N6-L-threonylcarbamoyladenine in tRNA (cpd31323) in ModelSEED biochemistry

formula C25H32N6O23P3R2S, charge -5, mass 0.0

KEGG C20754

Formed in:
- S-Adenosyl-L-methionine + S-donor + N6-L-Threonylcarbamoyladenine in tRNA <=> L-Methionine + 5'-Deoxyadenosine + 2-Thio-N6-L-threonylcarbamoyladenine in tRNA (rxn40396)
Consumed in:
- S-Adenosyl-L-methionine + 2-Thio-N6-L-threonylcarbamoyladenine in tRNA <=> S-Adenosyl-homocysteine + H+ + 2-Methylthio-N6-L-threonylcarbamoyladenine in tRNA (rxn40397)